A human disease entry

Genes:
- MAB21L1 (mab-21 like 1)

Name of this disease: Cerebellar, ocular, craniofacial, and genital syndrome
KEGG disease H02496
Category: Congenital malformation

Cerebellar, ocular, craniofacial, and genital syndrome (COFG) is an autosomal recessive syndrome caused by loss of function mutations in MAB21L1. COFG is characterized by intellectual disability, scrotal agenesis, ophthalmological anomalies, cerebellar hypoplasia and facial dysmorphism.

Classification:
- Human diseases in ICD-11 classification > 20 Developmental anomalies > Multiple developmental anomalies or syndromes > LD2F  Syndromes with multiple structural anomalies, without predominant body system involvement

Cross-references:
- ICD-11: LD2F.1Y
- OMIM: 618479

References:
- Rad A et al. MAB21L1 loss of function causes a syndromic neurodevelopmental disorder with distinctive cerebellar, ocular, craniofacial and genital features (COFG syndrome). J Med Genet 56:332-339 (2019) doi:10.1136/jmedgenet-2018-105623
- Bruel AL et al. Autosomal recessive truncating MAB21L1 mutation associated with a syndromic scrotal agenesis. Clin Genet 91:333-338 (2017) doi:10.1111/cge.12794
